Reaction: NADP+ + (1S,2S)-1,2-Dihydroxynaphthalene-1,2-diol <-> H+ + NADPH + Naphthalene-1,2-diol (SABIO-RK)

Bos taurus: trans-1,2-dihydrobenzene-1,2-diol dehydrogenase (EC 1.3.1.20). Source: A novel dihydrodiol dehydrogenase in bovine liver cytosol: purification and characterization of multiple forms of dihydrodiol dehydrogenase (PMID 1491006).
  - NADP+ + (1S,2S)-1,2-Dihydroxynaphthalene-1,2-diol => H+ + NADPH + Naphthalene-1,2-diol; tissue liver; pH 9.5, 25 °C; concentration(NADP+) 6.7e-05 M, Km((1S,2S)-1,2-Dihydroxynaphthalene-1,2-diol) 0.00162 M
Canis familiaris: trans-1,2-dihydrobenzene-1,2-diol dehydrogenase (EC 1.3.1.20), DHDH (Q9TV68). Source: Purification and characterization of dimeric dihydrodiol dehydrogenase from dog liver (PMID 7852295).
  - NADP+ + (1S,2S)-1,2-Dihydroxynaphthalene-1,2-diol => NADPH + Naphthalene-1,2-diol + H+; tissue liver; rate law Michaelis-Menten; pH 7.5, 25 °C; Vmax 5.45e-05 mol s^-1 g^-1, Vmax/Km((1S,2S)-1,2-Dihydroxynaphthalene-1,2-diol) 0.03333 l g^-1 s^-1, Km((1S,2S)-1,2-Dihydroxynaphthalene-1,2-diol) 0.0016 M, concentration(NADP+) 0.00025 M
Macaca fuscata: trans-1,2-dihydrobenzene-1,2-diol dehydrogenase (EC 1.3.1.20), DHDH (Q7JK39). Source: Dimeric dihydrodiol dehydrogenase in monkey kidney. Substrate specificity, stereospecificity of hydrogen transfer, and distribution (PMID 2697716).
  - NADP+ + (1S,2S)-1,2-Dihydroxynaphthalene-1,2-diol => NADPH + Naphthalene-1,2-diol + H+; tissue kidney; pH 7.4, 25 °C; kcat/Km((1S,2S)-1,2-Dihydroxynaphthalene-1,2-diol) 1.26e+04 M^-1 s^-1, concentration(NADP+) 0.00025 M, kcat 34 s^-1, Km((1S,2S)-1,2-Dihydroxynaphthalene-1,2-diol) 0.0027 M